Mfrp (MGI:MGI:2385957)
GO-CAM causal activity model. Organism: Mus musculus.

Annotated activities:
- Mfrp acts causally upstream of or within retina development in camera-type eye [PMID 21052544]
- Mfrp acts causally upstream of or within eye photoreceptor cell development [PMID 21052544]
- Mfrp acts causally upstream of or within visual perception [PMID 12140190]